Category: Widespread
Organism: Homo sapiens
Source: UniProt tissue, tissue

Members (4):
BDKRB2, PDE4D, RTN4R, TNFSF10